Curated chemical-gene interactions, Comparative Toxicogenomics Database
Organism: Danio rerio

The compound results in increased expression of mRNA:
- dio3b, syn1, thraa, thrb (PMID 25463847)

The compound results in decreased expression of mRNA:
- dio2 (PMID 25463847)

Compound: pentachloroanisole (MeSH C015421)
